Reaction: H(+) (MNXM1) + cholesterol (MNXM726122) + O2 (MNXM735438) + NADPH (MNXM738702) = NADP(+) (MNXM5) + 7-dehydrocholesterol (MNXM730454) + 2 H2O (WATER)
Mass and charge balanced.
Compounds:
- H(+) (MNXM1; mnx:PROTON), H, charge 1, SMILES [H+]
- cholesterol (MNXM726122; chebi:16113), C27H46O, charge 0, SMILES CC(C)CCC[C@@H](C)[C@H]1CC[C@H]2[C@@H]3CC=C4C[C@@H](O)CC[C@]4(C)[C@H]3CC[C@]12C
- O2 (MNXM735438; chebi:15379), O2, charge 0, SMILES O=O
- NADPH (MNXM738702; chebi:57783), C21H26N7O17P3, charge -4, SMILES NC(=O)C1=CN([C@@H]2O[C@H](COP(=O)([O-])OP(=O)([O-])OC[C@H]3O[C@@H](N4C=NC5=C4N=CN=C5N)[C@H](OP(=O)([O-])[O-])[C@@H]3O)[C@@H](O)[C@H]2O)C=CC1
- NADP(+) (MNXM5; chebi:58349), C21H25N7O17P3, charge -3, SMILES NC(=O)C1=CC=C[N+]([C@@H]2O[C@H](COP(=O)([O-])OP(=O)([O-])OC[C@H]3O[C@@H](N4C=NC5=C4N=CN=C5N)[C@H](OP(=O)([O-])[O-])[C@@H]3O)[C@@H](O)[C@H]2O)=C1
- 7-dehydrocholesterol (MNXM730454; chebi:17759), C27H44O, charge 0, SMILES CC(C)CCC[C@@H](C)[C@H]1CC[C@H]2C3=CC=C4C[C@@H](O)CC[C@]4(C)[C@H]3CC[C@]12C
- H2O (WATER; mnx:WATER), H2O, charge 0, SMILES [H]O[H]

The same reaction in each source database:
- KEGG: Cholesterol + Oxygen + NADPH + H+ <=> 7-Dehydrocholesterol + NADP+ + 2 H2O
- Rhea: cholesterol + NADPH + O2 + H(+) = 7-dehydrocholesterol + NADP(+) + 2 H2O

Names: cholesterol,NADPH:oxygen oxidoreductase (7,8 dehydrogenating); cholesterol 7-desaturase
EC numbers: 1.14.19.21 (cholesterol 7-desaturase)
Source identifiers: KEGG R11008, Rhea 45024
MetaNetX MNXR114312
